Causal activity model. Organism: Saccharomyces cerevisiae S288C.

1. activity of SBP1 [direct assay: PMID 35440550]
   is causally upstream of or within cytoplasmic stress granule disassembly [direct assay: PMID 35440550]

Gene products: SBP1

Model: enabled by SBP1 Scer